Possible Homo sapiens genes, matched automatically to the figure's text: PDK1, TSC2, PTEN, FOXO1, MDM2

Caption: The PAM signaling pathways. PAM pathway can be activated by G protein-coupled receptor (GPCR) and receptor tyrosine kinases (RTKs), including human epidermal growth factor receptor 2 (HER2/ERBB2), fibroblast growth factor receptor (FGFR), insulin and insulin-like growth factor-1 receptor (InsR/IGF-1R), which PtdIns (4,5) P2 (PIP2) to generate the second messenger PtdIns (3,4,5) P3 (PIP3) []. PTEN (phosphatase and tensin homolog) dephosphorylates PIP3 to generate PIP2, while INPP4B (inositol polyphosphate-4-phosphatase type II B) dephosphorylates PtdIns(3,4)P2 to generate PtdIns(3)P (PI3P). Proteins, containing a pleckstrin homology (PH) domain, are recruited to the cytomembrane by PIP3, including AKT, 3-phosphoinositide-dependent kinase 1 (PDK1), and serum and glucocorticoid-induced kinase (SGK). The main downstream target of PI3K is AKT. It is activated by PDK1 and mTOR complex 2 (mTORC2), and phosphorylates a large number of downstream effector proteins, including mTOR complex 1 (mTORC1), forkhead box protein O1 (FoxO1), glycogen synthesis kinase (GSK3) and murine double minute 2 (MDM2). The AKT-mediated phosphorylation of GSK3β, FOXO1 and MDM2 directly or indirectly controls cellular growth and survival. The activated mTORC1 ultimately regulates cellular processes, such as the initiation of mRNA transcription, cell growth, autophagy and protein synthesis, via phosphorylation of 4EBP1 and S6K1 [,]. In addition, mTORC2 can phosphorylate both IGF-1R and AKT []. S6K-mediated phosphorylation of PDK1 negatively feed back to inhibit PDK1 []. PKC and SGK are also involved in PI3K signaling independent of AKT.
Paper: PI3K/AKT/mTOR-Targeted Therapy for Breast Cancer. Kunrui Zhu, et al. Cells. 2022 Aug;11(16):2508. PMC9406657, F2
Pathway figure: PI3K/AKT/mTOR-Targeted Therapy for Breast Cancer
